Curated chemical-gene interactions, Comparative Toxicogenomics Database
Organism: Didelphidae

Interactions in context:
- the compound promotes the reaction [Nitroprusside results in decreased activity of NT5E protein] (PMID 8617729)

Compound: Glutathione (MeSH D005978)
